Drug: Fosfosal (INN)
KEGG drug D07991
Also called: Aydolid (TN)

Properties:
  Formula: C7H7O6P
  Exact mass: 217.9980
  Mol weight: 218.10

Efficacy:
  Analgesic, Antipyretic

Class:
  Anti-inflammatory
  DG01504  Nonsteroidal anti-inflammatory drug (NSAID)
  DG01909  Anti-inflammatory drug, salicylic acid derivatives

Classification:
  Drug groups > Anti-inflammatory > DG01504  Nonsteroidal anti-inflammatory drug (NSAID) > DG01909  Anti-inflammatory drug, salicylic acid derivatives

Cross-references:
  CAS: 6064-83-1
  PubChem: 96024685
  LigandBox: D07991
  J-GLOBAL: J8.342I
